MNXR130501: reaction in the MetaNetX namespace

Reaction: IFNRJ2_activated (MNXM162758) + SOCS1 (MNXM163581) = ((IFNRJ2_activated)(SOCS1)) (MNXM163922)
Not balanced or not checked.

The same reaction in each source database:
- SABIO-RK 11429: SOCS1 + IFNRJ2_activated = ((IFNRJ2_activated)(SOCS1))
